Pathway: (S)-allantoin degradation
Organism: Xenopus laevis (African clawed frog)

Class: Nitrogen metabolism

Sub-pathway: (S)-ureidoglycolate from allantoate (aminidohydrolase route)
Step 1 of 1: Allantoicase, gene allc, UniProt Q9W6S5, EC 3.5.3.4
  allantoate + H2O = (S)-ureidoglycolate + urea [RHEA:11016]
